Updates of Podocyte Lipid Metabolism in Proteinuric Kidney Disease
The Updates of Podocyte Lipid Metabolism in Proteinuric Kidney Disease. Yu Sun, et al. Kidney Dis (Basel). 2021 Nov;7(6):438-451. PMC8613610, F2

Metabolism of sphingolipids and their regulatory mechanisms in podocytes. Ceramide is at the center of sphingolipid metabolism and can be generated through multiple pathways, including de novo synthesis, hydrolysis of sphingomyelin, or the recycling of other complex sphingolipids. First, in the de novo synthesis pathway, ceramide is formed from the condensation of L-serine and palmitoyl-CoA on the surface of the ER. Second, sphingomyelin can be hydrolyzed by sphingomyelinase to generate ceramide. SM synthetase can attach a PC head group onto ceramide to form sphingomyelin. Third, ceramide can be phosphorylated via CK to form ceramide-1-phosphate, another bioactive lipid. Ceramide, in turn, can be generated from ceramide-1-phosphate through the action of C1PPase. Fourth, ceramide can be further catabolized by CDase to sphingosine, which is then phosphorylated to S1P by SK. The efflux of S1P can be mediated by its transporters such as SPNS2, ABCA1, ABCG1, and ABCC1. Circulating S1P can bind to various S1P receptors and modulate MAPK signaling and small GTPase activity. Sphingosine can be recycled back for the generation of ceramide by CS, and S1P can either be dephosphorylated by S1PP or be irreversible cleaved by S1P lyase to form ethanolamine-1-phosphate and C16 fatty aldehyde. Fifth, ceramide can also be glycosylated to form the glucosylceramide or galactosylceramide, which can be converted back to ceramide by hydrolyzation. Glucosylceramide can be further converted into complex glycosphingolipids, namely gangliosides (GM3), globosides (Gb3), and cerebrosides. Overexpression of SMPDL3b blocks CK activity and the conversion of ceramide to C1P, leading to the decrease in the levels of C1P. SMPDL3b is also a protein with homology to ASMase. Decreased expression of SMPDL3b may lead to decreased ASMase activity and accumulation of sphingomyelin. JAML can enhance high glucose induced the acumulation of ceramides and sphingomyelin. ER, endoplasmic reticulum; SM, sphingomyelin; SMase, sphingomyelinase; PC, phosphatidylcholine; DAG, diacylglycerol; C1PPase, ceramide-1-phosphate phosphatase; CK, ceramide kinase; CDase, ceramidase; SPNS2, Sphingolipid Transporter 2; ABCA1, ATP-binding cassette transporters subfamily A member 1; ABCG1, ATP-binding cassette transporters subfamily G member 1; ABCC1, ATP-binding cassette transporters subfamily C member 1; MAPK, mitogen-activated protein kinase; GTPase, guanosine triphosphate phosphatase; CS, ceramide synthase; SK, sphingosine kinase; S1PP, spingosine-1-phosphate phosphatase; GCS, glucosylceramide synthase; GCase, glycosylceramidase; GalCS, galactosylceramide synthase; Gal-CDase, galactosylceramidase; SMPDL3b, sphingomyelinase-like phosphodiesterase 3b; JAML, junctional adhesion molecule-like protein; ASMase, acid sphingomyelinase.

Possible Homo sapiens genes, matched automatically to the figure's text: JAML, SMPDL3B, PC, CS, ABCG1, ABCA1, ABCC1, SPNS2
